Pathway figure: SOX4 protein in the nucleus of CD31+ HemECs binds to the downstream target gene ESM1, further activating the PI3K/AKT signaling pathway
Paper: PMC11540160
Possible Homo sapiens genes, matched automatically to the figure's text: VEGFA, SRC, SOX4, ESM1, MTOR
